L-proline biosynthesis in Geobacter sulfurreducens (strain ATCC 51573 / DSM 12127 / PCA)

Class: Amino-acid biosynthesis

Sub-pathway: L-glutamate 5-semialdehyde from L-glutamate
Step 1 of 2: Glutamate 5-kinase, gene proB (GSU3212), UniProt Q747Q3, EC 2.7.2.11
  L-glutamate + ATP = L-glutamyl 5-phosphate + ADP [RHEA:14877]
  Location: Cytoplasm
  Function: Catalyzes the transfer of a phosphate group to glutamate to form L-glutamate 5-phosphate.
  Evidence for the pathway: by sequence model
Step 2 of 2: Gamma-glutamyl phosphate reductase, gene proA (GSU3211), UniProt Q747Q4, EC 1.2.1.41
  L-glutamate 5-semialdehyde + phosphate + NADP(+) = L-glutamyl 5-phosphate + NADPH + H(+) [RHEA:19541]
  Location: Cytoplasm
  Function: Catalyzes the NADPH-dependent reduction of L-glutamate 5-phosphate into L-glutamate 5-semialdehyde and phosphate. The product spontaneously undergoes cyclization to form 1-pyrroline-5-carboxylate.
  Evidence for the pathway: by sequence model
